Pathway figure: Drug Resistance Mechanisms of Acute Myeloid Leukemia Stem Cells
Paper: Drug Resistance Mechanisms of Acute Myeloid Leukemia Stem Cells. Jialan Niu, et al. Front Oncol. 2022;12:896426. PMC9294245, F4
Candidate Homo sapiens genes, from OCR of the figure and alias matching: MCL1, BCL2, BAX, MDM2

Caption: The role of TP53 in apoptosis and senescence. Mutations or inactivation of p53 plays an important role in both apoptosis and senescence resistance of LSCs. While LSCs with mutant P53 are unable to activate downstream P21 to enter the senescent process, they do not target apoptosis pathway proteins including induction of pro-apoptotic proteins like Bax, and apoptosis initiator groups like NOXA and repressing anti-apoptotic members BCL2 and MCL1, eventually fail to initiate apoptosis. MDM2, minute 2 homolog; BCL2, B-cell lymphoma 2; MCL1, myeloid cell leukemia sequence 1; Bax, Bcl-2-associated X protein; NOXA, proapoptotic BH3-only protein.
